N-glycan biosynthesis, complex type
KEGG module M00075
Class: Pathway modules > Glycan metabolism > Glycan biosynthesis

## Reaction steps
1. (GlcNAc)3 (Man)5 (Asn)1 => (GlcNAc)3 (Man)3 (Asn)1. G00013 + 2 H2O <=> G00014 + 2 alpha-D-Mannose (R05984, EC 3.2.1.114); catalysed by alpha-mannosidase II (MAN2, K01231). Genes: human MAN2A2, MAN2A1; Arabidopsis GMII.
2. (GlcNAc)3 (Man)3 (Asn)1 => (GlcNAc)4 (Man)3 (Asn)1. UDP-N-acetyl-D-glucosamine + G00014 <=> UDP + G00015 (R05985, EC 2.4.1.143); catalysed by alpha-1,6-mannosyl-glycoprotein beta-1,2-N-acetylglucosaminyltransferase (MGAT2, K00736). Genes: human MGAT2; Arabidopsis AT2G05320.
3. (GlcNAc)4 (Man)3 (Asn)1 => (GlcNAc)5 (Man)3 (Asn)1. UDP-N-acetyl-D-glucosamine + G00015 <=> UDP + G00019 (R05986, EC 2.4.1.144); catalysed by beta-1,4-mannosyl-glycoprotein beta-1,4-N-acetylglucosaminyltransferase (MGAT3, K00737). Genes: human MGAT3; Arabidopsis AT1G12990, AT1G67880, AT2G13290, AT3G01620, AT3G27540, AT5G14480.
4. From the product of step 2: (GlcNAc)4 (Man)3 (Asn)1 => (GlcNAc)5 (Man)3 (Asn)1. UDP-N-acetyl-D-glucosamine + G00015 <=> UDP + G00020 (R05987, EC 2.4.1.145); catalysed by alpha-1,3-mannosylglycoprotein beta-1,4-N-acetylglucosaminyltransferase A/B (MGAT4A_B, K00738). Genes: human MGAT4B, MGAT4A, MGAT4D.
5. (GlcNAc)5 (Man)3 (Asn)1 => (GlcNAc)6 (Man)3 (Asn)1. UDP-N-acetyl-D-glucosamine + G00020 <=> UDP + G00021 (R05991, EC 2.4.1.155); catalysed by alpha-1,3(6)-mannosylglycoprotein beta-1,6-N-acetyl-glucosaminyltransferase (MGAT5, K00744), mannosyl alpha-1,6-glycoprotein beta-1,6-N-acetyl-glucosaminyltransferase, isozyme B (MGAT5B, K09661). Genes: human MGAT5, MGAT5B.
6. (GlcNAc)6 (Man)3 (Asn)1 => (GlcNAc)7 (Man)3 (Asn)1. UDP-N-acetyl-D-glucosamine + G00021 <=> UDP + G00022 (R05992, EC 2.4.1.201); catalysed by alpha-1,3-mannosylglycoprotein beta-1,4-N-acetylglucosaminyltransferase C (MGAT4C, K13748). Genes: human MGAT4C.
7. From the product of step 2: (GlcNAc)4 (Man)3 (Asn)1 => Core fucose. GDP-L-fucose + G00015 <=> GDP + Core fucose (R05988, EC 2.4.1.68); catalysed by glycoprotein 6-alpha-L-fucosyltransferase (FUT8, K00717). Genes: human FUT8.
8. Core fucose => (Gal)2 (GlcNAc)4 (LFuc)1 (Man)3 (Asn)1. 2 UDP-D-galactose + Core fucose <=> 2 UDP + G00017 (R05989, EC 2.4.1.38); catalysed by beta-1,4-galactosyltransferase 1 (B4GALT1, K07966), beta-1,4-galactosyltransferase 2 (B4GALT2, K07967), beta-1,4-galactosyltransferase 3 (B4GALT3, K07968). Genes: human B4GALT1, B4GALT2, B4GALT3.
9. (Gal)2 (GlcNAc)4 (LFuc)1 (Man)3 (Asn)1 => DS 3. 2 CMP-N-acetylneuraminate + G00017 <=> 2 CMP + DS 3 (R05990, EC 2.4.3.1); catalysed by beta-galactoside alpha-2,6-sialyltransferase (sialyltransferase 1) (ST6GAL1, K00778). Genes: human ST6GAL1.

## Required orthologs, block by block
1. alpha-mannosidase II (MAN2, K01231)
2. alpha-1,6-mannosyl-glycoprotein beta-1,2-N-acetylglucosaminyltransferase (MGAT2, K00736)
3. beta-1,4-mannosyl-glycoprotein beta-1,4-N-acetylglucosaminyltransferase (MGAT3, K00737)
4. alpha-1,3-mannosylglycoprotein beta-1,4-N-acetylglucosaminyltransferase A/B (MGAT4A_B, K00738)
5. alpha-1,3(6)-mannosylglycoprotein beta-1,6-N-acetyl-glucosaminyltransferase (MGAT5, K00744) or mannosyl alpha-1,6-glycoprotein beta-1,6-N-acetyl-glucosaminyltransferase, isozyme B (MGAT5B, K09661)
6. alpha-1,3-mannosylglycoprotein beta-1,4-N-acetylglucosaminyltransferase C (MGAT4C, K13748)
7. glycoprotein 6-alpha-L-fucosyltransferase (FUT8, K00717)
8. beta-1,4-galactosyltransferase 1 (B4GALT1, K07966) or beta-1,4-galactosyltransferase 2 (B4GALT2, K07967) or beta-1,4-galactosyltransferase 3 (B4GALT3, K07968)
9. beta-galactoside alpha-2,6-sialyltransferase (sialyltransferase 1) (ST6GAL1, K00778) or beta-galactoside alpha-2,6-sialyltransferase (sialyltransferase 2) (ST6GAL2, K00779)

## Logical definition
K01231 K00736 K00737 K00738 (K00744,K09661) K13748 K00717 (K07966,K07967,K07968) (K00778,K00779)

## Organisms with the complete set
- 465 genomes: Animals 463, Other 2
- Including Homo sapiens (human), Mus musculus (house mouse)

## Pathways
- N-Glycan biosynthesis (map00510)
- Metabolic pathways (map01100)
